PITPNA (Homo sapiens): relations recorded in Comparative Toxicogenomics Database
This database curates links between chemicals and genes. Its gene-to-gene pairs are inferred by rule, often only because both genes are linked to the same chemical, so the cited papers may not show a direct effect.

PITPNA has its expression controlled by NOG [PMID 27188386].
PITPNA is affected by 17beta-estradiol [PMID 22217510]; Bisphenol B [PMID 34186270]; CGP 52608 [PMID 28238834]; Lactic Acid [PMID 30851411]; Selenium [PMID 19244175]; Vitamin E [PMID 19244175]; antimycin A [PMID 33512557]; azoxystrobin [PMID 33512557]; benzo[a]pyrene [PMID 27901495]; bisphenol A [PMID 25181051, 31771501, 33221593, 33296240, 36232920]; deguelin [PMID 33512557]; dicrotophos [PMID 28302478]; dorsomorphin [PMID 27188386]; doxorubicin [PMID 29803840]; fenpyroximate [PMID 33512557]; ivermectin [PMID 32959892]; methotrexate [PMID 24449571]; norethisterone acetate [PMID 22217510]; paracetamol [PMID 22230336, 29067470]; picoxystrobin [PMID 33512557]; pyrimidifen [PMID 33512557]; rotenone [PMID 33512557]; sodium arsenite [PMID 29459688, 30528433]; tebufenpyrad [PMID 33512557]; testosterone enanthate [PMID 17440010].
PITPNA is affected by trichostatin A [PMID 28542535]; valproic acid [PMID 23179753, 24935251, 26272509, 27188386, 28001369].
PITPNA is in a complex with RORA.